Pathway figure: Modulatory effect of Cannabis on signaling pathways mediated by gp130
Paper: Cannabis Use Is Associated With Increased Levels of Soluble gp130 in Schizophrenia but Not in Bipolar Disorder. Attila Szabo, et al. Front Psychiatry. 2020;11:642. PMC7343889, F3
Text mining of the figure suggests these Homo sapiens genes: IL6, IL6R

Caption: The modulatory effect of Cannabis on signaling pathways mediated by gp130. Interleukin-6 (IL-6) is a central player in both pro-inflammatory and anti-inflammatory immune responses. It can modulate cellular responses in two ways. In classical signaling, it binds to its cell membrane-bound receptor (IL-6R) and triggers a heterodimeric association with two membrane-bound gp130 molecules. This signaling complex initiates downstream pro- and anti-inflammatory responses through the activation of three signaling cascades, most prominently the JAK-STAT pathway. In trans-signaling, IL-6 binds to the soluble form of its receptor (sIL-6R) before it forms a complex with membrane-bound gp130. This complex then activates downstream pathways leading to pro-inflammatory responses. Soluble gp130 (sgp130) has an inhibitory effect on trans-signaling by blocking the association of the IL-6/sIL-6R complex with membrane-bound gp130 molecules. Cannabis use, which was found to increase the levels of sgp130 in schizophrenia patients, is thus believed to have a suppressing effect on inflammation by inhibiting the initiation of trans-signaling cascades.
